otsBA
Escherichia coli K-12 MG1655, RegulonDB 14.5

Location: 1980188-1982387, reverse strand
Promoter sequences: the transcription start is the capital letter

Genes in order:
1. otsB (b1897): trehalose-6-phosphate phosphatase
2. otsA (b1896): trehalose-6-phosphate synthase

Transcription units:
- otsB, otsA, from promoter otsBp2 (sigma38), start -55 from otsB, sequence taacggttggctgttcttcgttgcaaatggcgacccccgtcacactgtctatacttacatGtctgtaaagcgcgttctgcg; ends at a mapped terminator. Strong evidence, PMID 1310094.
- otsB, otsA, from promoter otsBp1 (sigma38), start -78 from otsB, sequence tttcccaccatagccaaccgccataacggttggctgttcttcgttgcaaatggcgaccccCgtcacactgtctatacttac; activated by ppGpp; ends at a mapped terminator. Strong evidence, PMID 1310094.
- otsA, from promoter otsAp (sigma38), start -39 from otsA, sequence catcatggcgactggcgggtgtgccggatgtctggagctggcttgaaatgataaccaccgCattacaacaaaaaagagaaa; ends at a mapped terminator. Strong evidence, PMID 1310094.
